A KEGG ortholog group

Functional classification:
  KEGG Orthology (KO) > Brite Hierarchies > Protein families: metabolism > Cytochrome P450
  Cytochrome P450 > Cytochrome P450, plant type > CYP709 family

This ortholog is cytochrome P450 family 709.
KEGG ortholog K20660
Symbol: CYP709

Genes in model organisms:
  Arabidopsis thaliana (thale cress): CYP709B2, CYP709B1, CYP709B3
  Oryza sativa japonica (Japanese rice): 4326475, 4332937, 4332938, 4340369, 4343032, 4344022, 4344023, 4344024, 4344026

References:
  Kandel S et al. Cloning, functional expression, and characterization of CYP709C1, the first sub-terminal hydroxylase of long chain fatty acid in plants. Induction by chemicals and methyl jasmonate. J Biol Chem 280:35881-9 (2005) PMID:16120613 [CYP709C1]
